Reaction: Protochlorophyllide a + hnu + NADPH = NADP(+) + Chlorophyllide a
Not balanced or not checked.

The same reaction in each source database:
- BiGG: Chlorophyllide a + Nicotinamide adenine dinucleotide phosphate = H+ + Nicotinamide adenine dinucleotide phosphate - reduced + Protochlorophyllide a + Light

Names: Protochlorophyllide oxidoreductase (light-dependent)

Source identifiers: BiGG PCHLDOR_h
MetaNetX MNXR160372
